EC 4.2.2.5: chondroitin AC lyase

Reaction catalysed:
- Eliminative degradation of polysaccharides containing 1,4-beta-D-hexosaminyl and 1,3-beta-D-glucuronosyl linkages to disaccharides containing 4-deoxy-beta-D-gluc-4-enuronosyl groups
Other names: chondroitin AC eliminase; chondroitinase; chondroitin sulfate lyase
Comments:
- Acts on chondroitin 4-sulfate and chondroitin 6-sulfate, but less well on hyaluronate.
- In general, chondroitin sulfate (CS) and dermatan sulfate (DS) chains comprise a linkage region, a chain cap and a repeat region.
- The repeat region of CS is a repeating disaccharide of glucuronic acid (GlcA) and N-acetylgalactosamine (GalNAc) [-4)GlcA(beta1-3)GalNAc(beta1-]n, which may be O-sulfated on the C-4 and/or C-6 of GalNAc and C-2 of GlcA.
- GlcA residues of CS may be epimerized to iduronic acid (IdoA) forming the repeating disaccharide [-4)IdoA(alpha1-3)GalNAc(beta1-]n of DS.
- Both the concentrations and locations of sulfate-ester substituents vary with glucosaminoglycan source.
- Formerly EC 4.2.99.6.
Class: Lyases (EC 4.-.-.-) > Carbon-oxygen lyases (EC 4.2.-.-) > Acting on polysaccharides (EC 4.2.2.-)
Cofactors recorded on its proteins: Ca(2+) (1)

Swiss-Prot proteins (2 in 2 organisms):
- Enterococcus faecalis (strain ATCC 700802 / V583): hylB (Q837L8)
- Pedobacter heparinus (strain ATCC 13125 / DSM 2366 / CIP 104194 / JCM 7457 / NBRC 12017 / NCIMB 9290 / NRRL B-14731 / HIM 762-3): cslA (Q59288)
